A drug group

The drug group described above: Taprenepag
KEGG drug group DG01895

Members:
D09968  Taprenepag (USAN/INN)
D09969  Taprenepag isopropyl (USAN)
